A compound

[Properties]
* Formula: C19H32O
* Exact mass: 276.2453
* Mol weight: 276.46

[Reactions]
* this compound + NADP+ <=> 7-Oxosteroid + NADPH + H+ (R03753, EC 1.1.1.201)

Name of this compound: 7beta-Hydroxysteroid
KEGG compound C02956

[Comment]
* Generic compound in reaction hierarchy

[Cross-references]
* PubChem: 5873
* ChEBI: 35349
* J-GLOBAL: J2.740.268B
